EC 2.1.1.272: cobalt-factor III methyltransferase

Reaction catalysed:
- Co(II)-factor III + AH2 + S-adenosyl-L-methionine = Co-precorrin-4 + A + S-adenosyl-L-homocysteine
Comments:
- Isolated from the bacterium Bacillus megaterium.
- The enzyme, which participates in the anaerobic (early cobalt insertion) pathway of adenosylcobalamin biosynthesis, catalyzes a crucial reaction where the tetrapyrrole ring contracts as a result of methylation of C-17.
- Contains a [4Fe-4S] cluster.
- It can also convert cobalt-precorrin-3 to cobalt-precorrin-4.
- The reductant may be thioredoxin.
- See EC 2.1.1.131 for the corresponding enzyme that participates in the aerobic cobalamin biosynthesis pathway.
Class: Transferases (EC 2.-.-.-) > Transferring one-carbon groups (EC 2.1.-.-) > Methyltransferases (EC 2.1.1.-)
Rhea reactions: Co(II)-factor III + AH2 + S-adenosyl-L-methionine = Co-precorrin-4 + A + S-adenosyl-L-homocysteine (RHEA:36155)
Cofactors recorded on its proteins: [4Fe-4S] cluster (1)
Pathways recorded on its proteins:
- Cofactor biosynthesis; adenosylcobalamin biosynthesis (1)

Swiss-Prot proteins (1 in 1 organisms):
- Priestia megaterium (Bacillus megaterium): cbiH60 (O87689)
